Pathway figure: Cyclic Polypeptide D7 Protects Bone Marrow Mesenchymal Cells and Promotes Chondrogenesis during Osteonecrosis of the Femoral Head via Growth Differentiation Factor 15-Mediated Redox Signaling
Paper: Cyclic Polypeptide D7 Protects Bone Marrow Mesenchymal Cells and Promotes Chondrogenesis during Osteonecrosis of the Femoral Head via Growth Differentiation Factor 15-Mediated Redox Signaling. Jiazheng Chen, et al. Oxid Med Cell Longev. 2022;2022:3182368. PMC8913072, F8
Possible Homo sapiens genes, matched automatically to the figure's text: COL2A1, SOX9, MMP13, MTOR, GDF15, BCL2
Possible Mus musculus genes, matched automatically to the figure's text: Col2a1, Sox9, Mmp13, Mtor, Gdf15, Bcl2

Caption: Schematic diagram showing the underlying mechanism through which D7 prevents SONFH. Glucocorticoids lead to the accumulation of ROS in BMSCs, thereby inhibiting GDF15/AKT/mTOR signaling and further causing damage to BMSCs. D7 restores the expression of GDF15, activates the oxidative stress defense system, and restores the balance of oxidative stress. GDF15 further activates the AKT/mTOR signaling pathway to protect BMSCs from SONFH.
